4-hydroxy-tetrahydrodipicolinate reductase
KEGG ortholog K00215
Symbol: dapB
EC: 1.17.1.8

Reactions catalysed:
* 2,3,4,5-Tetrahydrodipicolinate + NAD+ + H2O <=> (2S,4S)-4-Hydroxy-2,3,4,5-tetrahydrodipicolinate + NADH + H+ (R04198)
* 2,3,4,5-Tetrahydrodipicolinate + NADP+ + H2O <=> (2S,4S)-4-Hydroxy-2,3,4,5-tetrahydrodipicolinate + NADPH + H+ (R04199)

Pathways:
* Monobactam biosynthesis (map00261)
* Lysine biosynthesis (map00300)
* Metabolic pathways (map01100)
* Biosynthesis of secondary metabolites (map01110)
* Microbial metabolism in diverse environments (map01120)
* Biosynthesis of amino acids (map01230)

Modules:
* Lysine biosynthesis, succinyl-DAP pathway, aspartate => lysine (M00016)
* Lysine biosynthesis, acetyl-DAP pathway, aspartate => lysine (M00525)
* Lysine biosynthesis, DAP dehydrogenase pathway, aspartate => lysine (M00526)
* Lysine biosynthesis, DAP aminotransferase pathway, aspartate => lysine (M00527)

Functional classification:
* Enzymes > 1. Oxidoreductases > 1.17  Acting on CH or CH2 groups > 1.17.1  With NAD+ or NADP+ as acceptor > 1.17.1.8  4-hydroxy-tetrahydrodipicolinate reductase

Genes in model organisms:
* Arabidopsis thaliana (thale cress): AT2G44040, AT3G59890
* Escherichia coli K-12 MG1655: dapB
* Bacillus subtilis subsp. subtilis 168: dapB
* Oryza sativa japonica (Japanese rice): DAPB1, DAPB2
* Mycobacterium tuberculosis H37Rv: dapB
* Pseudomonas aeruginosa PAO1: dapB
* Synechocystis sp. PCC 6803: dapB

Cross-references:
* COG: COG0289
* GO: 0008839

References:
* Devenish SR et al. NMR studies uncover alternate substrates for dihydrodipicolinate synthase and suggest that dihydrodipicolinate reductase is also a dehydratase. J Med Chem 53:4808-12 (2010) doi:10.1021/jm100349s
